Core NER reaction
KEGG network element N01431, Homo sapiens
Type: Reference

Definition:
(ERCC3+ERCC2+GTF2H) == ERCC5 == XPA == RPA -> (ERCC1+ERCC4) == XPA == RPA == ERCC5 -> PCNA == POLD,POLE,POLK,POLH -> LIG1,(LIG3+XRCC1)

Steps:
1. (ERCC3+ERCC2+GTF2H) (ERCC3+ERCC2+GTF2H1+GTF2H2+GTF2H3+GTF2H4+GTF2H5) forms a complex with ERCC5.
2. ERCC5 forms a complex with XPA.
3. XPA forms a complex with RPA (RPA1+RPA2+RPA3+RPA4).
4. RPA activates (ERCC1+ERCC4).
5. (ERCC1+ERCC4) forms a complex with XPA.
6. XPA forms a complex with RPA.
7. RPA forms a complex with ERCC5.
8. ERCC5 activates PCNA.
9. PCNA forms a complex with POLD,POLE,POLK,POLH ((POLD1+POLD2+POLD3+POLD4), (POLE+POLE2+POLE3+POLE4), POLK, POLH).
10. POLD,POLE,POLK,POLH activates LIG1,(LIG3+XRCC1) (LIG1, (LIG3+XRCC1)).

Genes:
  ERCC3; ERCC excision repair 3, TFIIH core complex helicase subunit (GeneID 2071)
  ERCC2; ERCC excision repair 2, TFIIH core complex helicase subunit (GeneID 2068)
  GTF2H1; general transcription factor IIH subunit 1 (GeneID 2965)
  GTF2H2; general transcription factor IIH subunit 2 (GeneID 2966)
  GTF2H3; general transcription factor IIH subunit 3 (GeneID 2967)
  GTF2H4; general transcription factor IIH subunit 4 (GeneID 2968)
  GTF2H5; general transcription factor IIH subunit 5 (GeneID 404672)
  ERCC5; ERCC excision repair 5, endonuclease (GeneID 2073)
  XPA; XPA, DNA damage recognition and repair factor (GeneID 7507)
  RPA1; replication protein A1 (GeneID 6117)
  RPA2; replication protein A2 (GeneID 6118)
  RPA3; replication protein A3 (GeneID 6119)
  RPA4; replication protein A4 (GeneID 29935)
  ERCC1; ERCC excision repair 1, endonuclease non-catalytic subunit (GeneID 2067)
  ERCC4; ERCC excision repair 4, endonuclease catalytic subunit (GeneID 2072)
  PCNA; proliferating cell nuclear antigen (GeneID 5111)
  POLD1; DNA polymerase delta 1, catalytic subunit (GeneID 5424)
  POLD2; DNA polymerase delta 2, accessory subunit (GeneID 5425)
  POLD3; DNA polymerase delta 3, accessory subunit (GeneID 10714)
  POLD4; DNA polymerase delta 4, accessory subunit (GeneID 57804)
  POLE; DNA polymerase epsilon, catalytic subunit (GeneID 5426)
  POLE2; DNA polymerase epsilon 2, accessory subunit (GeneID 5427)
  POLE3; DNA polymerase epsilon 3, accessory subunit (GeneID 54107)
  POLE4; DNA polymerase epsilon 4, accessory subunit (GeneID 56655)
  POLK; DNA polymerase kappa (GeneID 51426)
  POLH; DNA polymerase eta (GeneID 5429)
  LIG1; DNA ligase 1 (GeneID 3978)
  LIG3; DNA ligase 3 (GeneID 3980)
  XRCC1; X-ray repair cross complementing 1 (GeneID 7515)

Network maps:
  Nucleotide excision repair (nt06502)

Pathways:
  Nucleotide excision repair (hsa03420)

References:
  Marteijn JA et al. Understanding nucleotide excision repair and its roles in cancer and ageing. Nat Rev Mol Cell Biol 15:465-81 (2014) doi:10.1038/nrm3822
  Krasikova Y et al. Nucleotide Excision Repair: From Molecular Defects to Neurological Abnormalities. Int J Mol Sci 22:6220 (2021) doi:10.3390/ijms22126220
